DiTing: A Pipeline to Infer and Compare Biogeochemical Pathways From Metagenomic and Metatranscriptomic Data
DiTing: A Pipeline to Infer and Compare Biogeochemical Pathways From Metagenomic and Metatranscriptomic Data. Chun-Xu Xue, et al. Front Microbiol. 2021;12:698286. PMC8367434, F3

Pie charts representing the relative abundance of carbon (A), nitrogen (B), sulfur (C), and DMSP (D) cycle-related pathways for five metagenomic samples from the Manus Basin. Normalized relative abundance was calculated through dividing the relative abundance of a pathway in an individual sample by the sum of this pathway’s relative abundance in all samples. The pie chart area reflects the relative abundance of the process according to the scale shown in pink. The dashed line in panel (D) means the data was not shown. (A) CBB, Calvin-Benson-Bassham cycle; rTCA, reductive citric acid cycle; WL, Wood-Ljungdahl pathway; 3HB, 3-hydroxypropionate bicycle. (B) ANRA, assimilatory nitrate reduction to ammonia; DNRA, Dissimilatory nitrate reduction to ammonia; Anammox, anaerobic ammonia oxidation. (C) ASR, assimilatory sulfate reduction; DSR, dissimilatory sulfate reduction. (D) DMSP, dimethylsulfoniopropionate; MMPA, methylmecaptopropionate; MeSH, methanethiol; DMSO, dimethyl sulfoxide; L-Met, L-methionine. This figure was the output from DiTing.
